GNAI2 (Homo sapiens): relations recorded in Comparative Toxicogenomics Database
Pathway Commons computed the links between genes from records about chemicals. Many just mean that two genes share a chemical or a treatment in the cited papers.

GNAI2 has its expression controlled by NOG [PMID 27188386].
GNAI2 has its state changed by AQP7 [PMID 11972053, 32406909]; AQP9 [PMID 11972053, 19341753, 32406909]; AS3MT [PMID 28537708, 32406909]; CTSL [PMID 23968587, 32406909]; CYP2A6 [PMID 23825647]; GSTO1 [PMID 16930657, 32406909]; PNP [PMID 12928150, 19248796, 32406909]; SLCO1B1 [PMID 16479312, 32406909].
GNAI2 is affected by 4,4'-sulfonyldiphenol [PMID 34186270]; Bisphenol B [PMID 34186270]; CGP 52608 [PMID 28238834]; Delta(9)-tetrahydrocannabinol [PMID 30733293]; N(alpha)-methyl-L-tryptophan [PMID 31054353]; Nicotine [PMID 23825647]; Nor-9-carboxy-delta9-THC [PMID 30521419]; Resveratrol [PMID 23557933]; Selenium [PMID 19244175]; acrolein [PMID 32845096]; aflatoxin B1 [PMID 27153756]; all-trans-retinoic acid [PMID 33167477]; antimycin A [PMID 33512557]; arsenite(3-) [PMID 32406909]; atrazine [PMID 22378314]; benzo[a]pyrene [PMID 27901495]; bisphenol A [PMID 34186270]; bisphenol F [PMID 34186270]; butan-1-ol [PMID 29432896]; chloropicrin [PMID 28476498]; cisplatin [PMID 27392435]; cobalt dichloride [PMID 19320972]; cyclosporin A [PMID 25562108]; deguelin [PMID 33512557]; diethylstilbestrol [PMID 36621641].
GNAI2 is affected by diuron [PMID 35967413]; dorsomorphin [PMID 27188386]; doxorubicin [PMID 19915844, 29803840]; fenpyroximate [PMID 33512557]; ivermectin [PMID 32959892]; malathion [PMID 32069766]; ozone [PMID 32845096]; paracetamol [PMID 22230336]; perfluorooctanoic acid [PMID 26879310]; picoxystrobin [PMID 33512557]; propofol [PMID 35238236]; pyrimidifen [PMID 33512557]; ribonucleotide; rotenone [PMID 33512557]; sodium arsenite [PMID 20020861]; sunitinib [PMID 31533062]; tebufenpyrad [PMID 33512557]; thifluzamide [PMID 33512557]; trichostatin A [PMID 24935251, 26272509, 27188386, 28542535]; urethane [PMID 28818685]; valproic acid [PMID 29154799].
GNAI2 is in a complex with G3BP1; RORA.